# Sulfate adenylyltransferase

Organism: not recorded

## Subunits
3'-phosphoadenosine 5'-phosphosulfate synthase 1 (papss1, UniProt B3DJF3), EC 2.7.7.4; 2.7.1.25
Zgc:153748 (papss2a, UniProt A0JPF3), EC 2.7.7.4; 2.7.1.25
3'-phosphoadenosine 5'-phosphosulfate synthase 2 (papss2b, UniProt Q802U9), EC 2.7.7.4; 2.7.1.25

## Reactions catalysed
Pyrophosphate + Adenosine phosphosulfate <=> Adenosine triphosphate + Sulfate